# Tyrosine--tRNA ligase, cytoplasmic (gene YARS, UniProt P54577, HMDBP00606, locus 1p35.1); also called TyrRS, Tyrosyl--tRNA ligase, Tyrosyl-tRNA synthetase

Organism: Homo sapiens
Type: enzyme
EC: 6.1.1.1
Location: Cytoplasm
General function: Involved in nucleotide binding
Specific function: Catalyzes the attachment of tyrosine to tRNA(Tyr) in a two-step reaction: tyrosine is first activated by ATP to form Tyr-AMP and then transferred to the acceptor end of tRNA(Tyr) (By similarity).
Domains: tRNA-synt_1b (PF00579), tRNA_bind (PF01588)

## Reactions
Adenosine triphosphate + L-Tyrosine + tRNA(Tyr) = Adenosine monophosphate + Pyrophosphate + L-Tyrosyl-tRNA(Tyr) (experimental data; R02918)

## Pathways
Aminoacyl-tRNA biosynthesis (map00970); Phenylalanine and Tyrosine Metabolism (SMP00008); Phenylketonuria (SMP00206); Tyrosinemia Type 2 (or Richner-Hanhart syndrome) (SMP00369); Tyrosinemia Type 3 (TYRO3) (SMP00370)

## Associated metabolites
L-Tyrosine (PMID 17401211); Adenosine monophosphate; Pyrophosphate; Adenosine triphosphate; Phosphate

## Gene Ontology
Biological process: apoptotic process; tyrosyl-tRNA aminoacylation
Cellular component: cytosol; nucleus; extracellular space
Component: cell part; intracellular part; cytoplasm
Function: binding; nucleotide binding; catalytic activity; nucleoside binding; purine nucleoside binding; adenyl nucleotide binding; adenyl ribonucleotide binding; atp binding; ligase activity; nucleic acid binding; rna binding; trna binding; ligase activity, forming carbon-oxygen bonds; ligase activity, forming aminoacyl-trna and related compounds; aminoacyl-trna ligase activity; tyrosine-trna ligase activity
Molecular function: ATP binding; signal transducer activity; tRNA binding; interleukin-8 receptor binding; tyrosine-tRNA ligase activity
Process: metabolic process; biosynthetic process; macromolecule metabolic process; cellular macromolecule metabolic process; rna metabolic process; ncrna metabolic process; trna metabolic process; trna aminoacylation; trna aminoacylation for protein translation; macromolecule biosynthetic process; cellular macromolecule biosynthetic process; translation; tyrosyl-trna aminoacylation

## References
PMID 14702039, PMID 15489334, PMID 19608861, PMID 12665801, PMID 14671330, PMID 8552597, PMID 9162081, PMID 12427973, PMID 16429158